# Fshb
Organism: Mus musculus
Protein name: Follitropin subunit beta

Receptors in cell-cell communication lists:
- Fshr (Follicle-stimulating hormone receptor): listed by Baccin 2020, Cain 2020, CellChatDB v2, CellTalkDB, ConnectomeDB2025, LIANA mouse consensus, NicheNet v1, OmniPath ligrecextra, Skelly 2018, Yuzwa 2016; FSH signalling; secreted signaling; KEGG: mmu04080; inferred from the human pair; stimulation; secreted ligand; curators' verdict: not expressed; PMID 30555414, 10395410, 22802634, 17145710, 2126341, 15662415, 36720854, 24692546
- Adrb2 (Beta-2 adrenergic receptor): listed by LIANA mouse consensus, NicheNet v1, OmniPath ligrecextra; predicted; PMID 32196115
- Adrb3 (Beta-3 adrenergic receptor): listed by LIANA mouse consensus, NicheNet v1, OmniPath ligrecextra; predicted; PMID 32196115
- Gpr20 (G protein-coupled receptor 20): listed by LIANA mouse consensus, NicheNet v1, OmniPath ligrecextra; predicted; PMID 32196115
- Pth1r (Parathyroid hormone/parathyroid hormone-related peptide receptor): listed by LIANA mouse consensus, NicheNet v1, OmniPath ligrecextra; predicted; PMID 32196115
- Ramp2 (Receptor activity-modifying protein 2): listed by LIANA mouse consensus, NicheNet v1, OmniPath ligrecextra; predicted; PMID 32196115
- Ramp3 (Receptor activity-modifying protein 3): listed by LIANA mouse consensus, NicheNet v1, OmniPath ligrecextra; predicted; PMID 32196115
- Tshr (Thyrotropin receptor): listed by LIANA mouse consensus, NicheNet v1, OmniPath ligrecextra; predicted; PMID 32196115
- Vipr1 (Vasoactive intestinal polypeptide receptor 1): listed by LIANA mouse consensus, NicheNet v1, OmniPath ligrecextra; predicted; PMID 32196115
- Adcyap1r1 (Pituitary adenylate cyclase-activating polypeptide type I receptor): listed by LIANA mouse consensus, NicheNet v1; predicted
- Gpr84 (G protein-coupled receptor 84): listed by LIANA mouse consensus, NicheNet v1; predicted
- A0A0R4J100: listed by OmniPath ligrecextra; PMID 32196115
- Adora2a (Adenosine receptor A2a): listed by NicheNet v1; predicted
- Adora2b (Adenosine receptor A2b): listed by NicheNet v1; predicted
- Adrb1 (Beta-1 adrenergic receptor): listed by NicheNet v1; predicted
- Avpr2 (Vasopressin V2 receptor): listed by NicheNet v1; predicted
- Calcr (Calcitonin receptor): listed by NicheNet v1; predicted
- Calcrl (Calcitonin gene-related peptide type 1 receptor): listed by NicheNet v1; predicted
- Crhr1 (Corticotropin-releasing hormone receptor 1): listed by NicheNet v1; predicted
- Crhr2 (Corticotropin-releasing hormone receptor 2): listed by NicheNet v1; predicted
- Drd1 (Dopamine receptor D1): listed by NicheNet v1; predicted
- Drd5 (Dopamine receptor D5): listed by NicheNet v1; predicted
- Gcgr (Glucagon receptor): listed by NicheNet v1; predicted
- Ghrhr (Growth hormone-releasing hormone receptor): listed by NicheNet v1; predicted
- Gipr (Gastric inhibitory polypeptide receptor): listed by NicheNet v1; predicted
- Glp1r (Glucagon-like peptide 1 receptor): listed by NicheNet v1; predicted
- Glp2r (Glucagon-like peptide 2 receptor): listed by NicheNet v1; predicted
- Gpbar1 (G protein-coupled bile acid receptor 1): listed by NicheNet v1; predicted
- Gpr15 (G protein-coupled receptor 15): listed by NicheNet v1; predicted
- Gpr150 (Probable G protein-coupled receptor 150): listed by NicheNet v1; predicted
- Gpr176 (G protein-coupled receptor 176): listed by NicheNet v1; predicted
- Gpr25 (C-X-C chemokine receptor GPR25): listed by NicheNet v1; predicted
- Gpr27 (Probable G protein-coupled receptor 27): listed by NicheNet v1; predicted
- Gpr45 (Protein carrier GPR45): listed by NicheNet v1; predicted
- Gpr83 (G protein-coupled receptor 83): listed by NicheNet v1; predicted
- Hrh2 (Histamine H2 receptor): listed by NicheNet v1; predicted
- Htr4 (5-hydroxytryptamine receptor 4): listed by NicheNet v1; predicted
- Htr6 (5-hydroxytryptamine receptor 6): listed by NicheNet v1; predicted
- Htr7 (5-hydroxytryptamine receptor 7): listed by NicheNet v1; predicted
- Lhcgr (Lutropin-choriogonadotropic hormone receptor): listed by NicheNet v1; predicted
- Mc1r (Melanocyte-stimulating hormone receptor): listed by NicheNet v1; predicted
- Mc2r (Adrenocorticotropic hormone receptor): listed by NicheNet v1; predicted
- Mc3r (Melanocortin receptor 3): listed by NicheNet v1; predicted
- Mc4r (Melanocortin receptor 4): listed by NicheNet v1; predicted
- Mc5r (Melanocortin receptor 5): listed by NicheNet v1; predicted
- Npsr1 (Neuropeptide S receptor): listed by NicheNet v1; predicted
- Ptgdr (Prostaglandin D2 receptor): listed by NicheNet v1; predicted
- Ptger2 (Prostaglandin E2 receptor EP2 subtype): listed by NicheNet v1; predicted
- Ptger4 (Prostaglandin E2 receptor EP4 subtype): listed by NicheNet v1; predicted
- Ptgir (Prostacyclin receptor): listed by NicheNet v1; predicted
- Pth2r (Parathyroid hormone 2 receptor): listed by NicheNet v1; predicted
- Ramp1 (Receptor activity-modifying protein 1): listed by NicheNet v1; predicted
- Rxfp1 (Relaxin receptor 1): listed by NicheNet v1; predicted
- Rxfp2 (Relaxin receptor 2): listed by NicheNet v1; predicted
- Sctr (Secretin receptor): listed by NicheNet v1; predicted
- Taar1 (Trace amine-associated receptor 1): listed by NicheNet v1; predicted
- Vipr2 (Vasoactive intestinal polypeptide receptor 2): listed by NicheNet v1; predicted